Curated chemical-gene interactions, Comparative Toxicogenomics Database
Organism: Homo sapiens

The compound results in increased expression of mRNA:
- MIR1180, MIR1275, MIR1301, MIR181D, MIR198, MIR200C, MIR22, MIR221, MIR23B, MIR629, MIR658, MIRLET7B (PMID 23993976)
- AKR1B10, AKR1C3, BTG2, CDKN1A, ERCC1, GADD45A, POLH (PMID 22236718)
- AREG, CXCL12, IL6, PGR, TFF1 (PMID 22643241)
- ETS1, ITGA2, JUN, MMP2, SNAI1 (PMID 21635667)
- IER3, LGALS1, RHOC, TIMP1 (PMID 22579512)
- AKR1C1, CYP1A2, NQO1 (PMID 17253728)
- CXCL8, TNF (PMID 25433334)
- SLC3A2, SLC7A5 (PMID 26621329)
- ALDH3A1 (PMID 32890658)
- CYP1A1 (PMID 11454723)
- CYP1B1 (PMID 12224597)
- ESR1 (PMID 11922773)
- FGF9 (PMID 19358281)
- IL1A (PMID 8156173)

The compound results in decreased expression of mRNA:
- CELSR2, CLDN17, COL2A1, COL4A6, ERBB2, FREM1, SHC3, TLN2, VAV3 (PMID 21635667)
- NDC80, PAH (PMID 22579512)
- GSTA1 (PMID 32890658)
- IL1B (PMID 8156173)
- MIR33A (PMID 23993976)

The compound results in increased activity of protein:
- AHR (PMID 17665671)
- CYP1A1 (PMID 11408366)
- ESR1 (PMID 25012808)
- NQO1 (PMID 9029048)

The compound results in increased expression of protein:
- CYP1A1 (PMID 11162773)
- CYP1B1 (PMID 22236718)
- TFF1 (PMID 22643241)

The compound results in increased phosphorylation of protein:
- ESR1 (PMID 12441364)
- MAPK14 (PMID 21635667)

The compound metabolite results in increased expression of protein:
- GADD45A, H2AX (PMID 31051210)

The compound binds to protein:
- AHR (PMID 1650214)

The compound results in decreased activity of protein:
- CYP1A2 (PMID 11162773)

The compound results in increased secretion of protein:
- IL6 (PMID 22643241)

The compound results in increased cleavage of protein:
- PARP1 (PMID 21132278)

Interactions in context:
- AHR protein affects the reaction [[the compound co-treated with TNF protein] results in increased expression of IL6] (PMID 23396138)
- AHR protein affects the reaction [the compound results in increased expression of CYP1B1 mRNA] (PMID 23396138)
- AHR protein promotes the reaction [the compound results in increased activity of CYP1A1 protein] (PMID 2154949)
- [the compound co-treated with Benzo(a)pyrene co-treated with 1,2,5,6-dibenzanthracene co-treated with pyrene] results in increased activity of AHR protein (PMID 17665671)
- [the compound co-treated with Benzo(a)pyrene co-treated with benzo(j)fluoranthene co-treated with benzo(k)fluoranthene co-treated with chrysene co-treated with fluoranthene co-treated with pyrene] promotes the reaction [indeno(1,2,3-cd)pyrene results in increased activity of AHR protein] (PMID 17665671)
- [the compound co-treated with Benzo(a)pyrene co-treated with benzo(j)fluoranthene co-treated with benzo(k)fluoranthene co-treated with chrysene co-treated with indeno(1,2,3-cd)pyrene co-treated with fluoranthene] promotes the reaction [pyrene results in increased activity of AHR protein] (PMID 17665671)
- [the compound co-treated with Benzo(a)pyrene co-treated with benzo(j)fluoranthene co-treated with benzo(k)fluoranthene co-treated with chrysene co-treated with indeno(1,2,3-cd)pyrene co-treated with pyrene] promotes the reaction [fluoranthene results in increased activity of AHR protein] (PMID 17665671)
- [the compound co-treated with Benzo(a)pyrene co-treated with benzo(j)fluoranthene co-treated with benzo(k)fluoranthene co-treated with indeno(1,2,3-cd)pyrene co-treated with fluoranthene co-treated with pyrene] promotes the reaction [chrysene results in increased activity of AHR protein] (PMID 17665671)
- [the compound co-treated with Benzo(a)pyrene co-treated with benzo(j)fluoranthene co-treated with chrysene co-treated with indeno(1,2,3-cd)pyrene co-treated with fluoranthene co-treated with pyrene] promotes the reaction [benzo(k)fluoranthene results in increased activity of AHR protein] (PMID 17665671)
- [the compound co-treated with Benzo(a)pyrene co-treated with benzo(k)fluoranthene co-treated with chrysene co-treated with indeno(1,2,3-cd)pyrene co-treated with fluoranthene co-treated with pyrene] promotes the reaction [benzo(j)fluoranthene results in increased activity of AHR protein] (PMID 17665671)
- [the compound co-treated with benzo(j)fluoranthene co-treated with benzo(k)fluoranthene co-treated with chrysene co-treated with indeno(1,2,3-cd)pyrene co-treated with fluoranthene co-treated with pyrene] promotes the reaction [Benzo(a)pyrene results in increased activity of AHR protein] (PMID 17665671)
- [the compound co-treated with TNF protein] results in increased activity of AHR protein (PMID 23396138)
- the compound promotes the reaction [AHR protein results in increased expression of CYP1A1 mRNA] (PMID 21781905)
- [Benzo(a)pyrene co-treated with benzo(j)fluoranthene co-treated with benzo(k)fluoranthene co-treated with chrysene co-treated with indeno(1,2,3-cd)pyrene co-treated with fluoranthene co-treated with pyrene] promotes the reaction [the compound results in increased activity of AHR protein] (PMID 17665671)
- the compound binds to and results in decreased activity of AR protein (PMID 10771140)
- the compound inhibits the reaction [Androgens results in increased activity of AR protein] (PMID 28377212)
- bisindolylmaleimide I inhibits the reaction [Tetradecanoylphorbol Acetate promotes the reaction [the compound results in increased expression of AREG mRNA]] (PMID 22643241)
- Tetradecanoylphorbol Acetate promotes the reaction [the compound results in increased expression of AREG mRNA] (PMID 22643241)
- [the compound co-treated with TNF protein] results in increased expression of CCL2 mRNA (PMID 23396138)
- bisindolylmaleimide I inhibits the reaction [Tetradecanoylphorbol Acetate inhibits the reaction [the compound results in increased expression of CXCL12 mRNA]] (PMID 22643241)
- Tetradecanoylphorbol Acetate inhibits the reaction [the compound results in increased expression of CXCL12 mRNA] (PMID 22643241)
- [the compound co-treated with TNF protein] results in increased expression of CXCL8 mRNA (PMID 23396138)
- baicalein inhibits the reaction [the compound results in increased expression of CYP1A1 mRNA] (PMID 12224597)
- [the compound co-treated with benzo(b)fluoranthene co-treated with Benzo(a)pyrene co-treated with chrysene] results in increased expression of CYP1A1 mRNA (PMID 38237855)
- [the compound co-treated with benzo(b)fluoranthene co-treated with Benzo(a)pyrene co-treated with chrysene] results in increased expression of CYP1A1 protein (PMID 38237855)
- Cadmium Chloride inhibits the reaction [the compound results in increased activity of CYP1A1 protein] (PMID 11408366)
- CYP1A1 gene polymorphism affects the reaction [the compound results in increased expression of CYP1A1 protein] (PMID 7663528, 7663528)
- [CYP1A1 protein co-treated with Trichloroepoxypropane] results in increased metabolism of the compound (PMID 8961944)
- CYP1A1 protein results in increased metabolism of the compound (PMID 11377097)
- EPHX1 protein promotes the reaction [CYP1A1 protein results in increased metabolism of the compound] (PMID 8961944)
- lead nitrate inhibits the reaction [the compound results in increased activity of CYP1A1 protein] (PMID 11408366)
- Mercuric Chloride inhibits the reaction [the compound results in increased activity of CYP1A1 protein] (PMID 11408366)
- sodium arsenite inhibits the reaction [the compound results in increased activity of CYP1A1 protein] (PMID 11408366)
- Tetradecanoylphorbol Acetate inhibits the reaction [the compound results in increased expression of CYP1A1 mRNA] (PMID 22643241)
- [CYP1A2 protein co-treated with Trichloroepoxypropane] results in increased metabolism of the compound (PMID 8961944)
- EPHX1 protein promotes the reaction [CYP1A2 protein results in increased metabolism of the compound] (PMID 8961944)
- baicalein inhibits the reaction [the compound results in increased expression of CYP1B1 mRNA] (PMID 12224597)
- [the compound co-treated with benzo(b)fluoranthene co-treated with Benzo(a)pyrene co-treated with chrysene] results in increased expression of CYP1B1 mRNA (PMID 38237855)
- [the compound co-treated with benzo(b)fluoranthene co-treated with Benzo(a)pyrene co-treated with chrysene] results in increased expression of CYP1B1 protein (PMID 38237855)
- [the compound co-treated with TNF protein] results in increased expression of CYP1B1 mRNA (PMID 23396138)
- the compound promotes the reaction [Estradiol results in increased activity of ESR1 protein] (PMID 12441364)
- [Benzo(a)pyrene co-treated with the compound co-treated with chrysene] results in increased expression of ESR1 mRNA (PMID 11922773)
- Fulvestrant inhibits the reaction [the compound promotes the reaction [Estradiol results in increased activity of ESR1 protein]] (PMID 12441364)
- Acetylcysteine inhibits the reaction [the compound results in increased expression of ETS1 mRNA] (PMID 21635667)
- SB 203580 inhibits the reaction [the compound results in increased expression of ETS1 mRNA] (PMID 21635667)
- [the compound co-treated with TNF protein] results in increased expression of IL6 mRNA (PMID 23396138)
- [the compound co-treated with TNF protein] results in increased secretion of IL6 protein (PMID 23396138)
- Curcumin inhibits the reaction [[the compound co-treated with TNF protein] results in increased expression of IL6 mRNA] (PMID 23396138)
- RELA protein affects the reaction [[the compound co-treated with TNF protein] results in increased expression of IL6] (PMID 23396138)
- Tetradecanoylphorbol Acetate promotes the reaction [the compound results in increased expression of IL6 mRNA] (PMID 22643241)
- Tetradecanoylphorbol Acetate promotes the reaction [the compound results in increased secretion of IL6 protein] (PMID 22643241)
- Acetylcysteine inhibits the reaction [the compound results in increased expression of ITGA2 mRNA] (PMID 21635667)
- SB 203580 inhibits the reaction [the compound results in increased expression of ITGA2 mRNA] (PMID 21635667)
- Acetylcysteine inhibits the reaction [the compound results in increased expression of JUN mRNA] (PMID 21635667)
- SB 203580 inhibits the reaction [the compound results in increased expression of JUN mRNA] (PMID 21635667)
- Acetylcysteine inhibits the reaction [the compound results in increased phosphorylation of MAPK14 protein] (PMID 21635667)
- SB 203580 inhibits the reaction [the compound results in increased phosphorylation of MAPK14 protein] (PMID 21635667)
- Acetylcysteine inhibits the reaction [the compound results in increased expression of MMP2 mRNA] (PMID 21635667)
- SB 203580 inhibits the reaction [the compound results in increased expression of MMP2 mRNA] (PMID 21635667)
- [the compound co-treated with TNF protein] results in increased expression of NEDD9 mRNA (PMID 23396138)
- [the compound co-treated with TNF protein] results in increased phosphorylation of and results in increased degradation of NFKBIA protein (PMID 23396138)
- bisindolylmaleimide I inhibits the reaction [Tetradecanoylphorbol Acetate inhibits the reaction [the compound results in increased expression of PGR mRNA]] (PMID 22643241)
- Tetradecanoylphorbol Acetate inhibits the reaction [the compound results in increased expression of PGR mRNA] (PMID 22643241)
- PRKCD protein affects the susceptibility to [Tetradecanoylphorbol Acetate co-treated with the compound] (PMID 22643241)
- [rottlerin results in decreased activity of PRKCD protein] inhibits the reaction [Tetradecanoylphorbol Acetate promotes the reaction [the compound results in increased expression of TFF1 mRNA]] (PMID 22643241)
- [the compound co-treated with TNF protein] results in increased expression of PTGS2 mRNA (PMID 23396138)
- Acetylcysteine inhibits the reaction [the compound results in increased expression of SNAI1 mRNA] (PMID 21635667)
- SB 203580 inhibits the reaction [the compound results in increased expression of SNAI1 mRNA] (PMID 21635667)
- 2-(1-(3-dimethylaminopropyl)-5-methoxyindol-3-yl)-3-(1H-indol-3-yl)maleimide inhibits the reaction [Tetradecanoylphorbol Acetate promotes the reaction [the compound results in increased expression of TFF1 mRNA]] (PMID 22643241)
- 2-(1-(3-dimethylaminopropyl)-5-methoxyindol-3-yl)-3-(1H-indol-3-yl)maleimide inhibits the reaction [Tetradecanoylphorbol Acetate promotes the reaction [the compound results in increased expression of TFF1 protein]] (PMID 22643241)
- bisindolylmaleimide I inhibits the reaction [Tetradecanoylphorbol Acetate promotes the reaction [the compound results in increased expression of TFF1 mRNA]] (PMID 22643241)
- bisindolylmaleimide I inhibits the reaction [Tetradecanoylphorbol Acetate promotes the reaction [the compound results in increased expression of TFF1 protein]] (PMID 22643241)
- Fulvestrant inhibits the reaction [the compound results in increased expression of TFF1 mRNA] (PMID 22643241)
- Fulvestrant inhibits the reaction [Tetradecanoylphorbol Acetate promotes the reaction [the compound results in increased expression of TFF1 mRNA]] (PMID 22643241)
- Go 6976 inhibits the reaction [Tetradecanoylphorbol Acetate promotes the reaction [the compound results in increased expression of TFF1 mRNA]] (PMID 22643241)
- Tetradecanoylphorbol Acetate promotes the reaction [the compound results in increased expression of TFF1 mRNA] (PMID 22643241)
- Tetradecanoylphorbol Acetate promotes the reaction [the compound results in increased expression of TFF1 protein] (PMID 22643241)
- [the compound co-treated with TNF protein] results in increased expression of TGFB1 mRNA (PMID 23396138)
- [the compound co-treated with TNF protein] results in increased expression of TNF mRNA (PMID 23396138, 23396138)

Effects on cell and tissue processes:
- the compound results in increased glutathione metabolic process, in Alveolar Epithelial Cells, Cell Line (PMID 29526570)
- [the compound results in increased glutathione metabolic process] which results in decreased abundance of Glutathione, in Alveolar Epithelial Cells, Cell Line (PMID 29526570)
- the compound results in increased negative regulation of cell population proliferation, in Alveolar Epithelial Cells, Cell Line (PMID 29526570)
- the compound results in increased negative regulation of superoxide dismutase activity, in Alveolar Epithelial Cells, Cell Line (PMID 29526570)
- the compound affects positive regulation of cell death, in Hep G2 Cells (PMID 22236718)
- the compound results in increased positive regulation of execution phase of apoptosis, in Alveolar Epithelial Cells, Cell Line (PMID 29526570)
- the compound results in increased positive regulation of NF-kappaB transcription factor activity, in Lung, Epithelial Cells, Cell Line, Tumor (PMID 25433334)
- the compound results in increased positive regulation of reactive oxygen species biosynthetic process, in Alveolar Epithelial Cells, Cell Line (PMID 29526570)
- the compound results in increased positive regulation of reactive oxygen species biosynthetic process, in Bronchi, Epithelial Cells (PMID 32890658)
- [Carbon Monoxide results in decreased xenobiotic catabolic process] which results in decreased metabolism of the compound, in Bone Marrow, Cells, Cultured (PMID 8620577)
- [[Carbon Monoxide results in decreased xenobiotic catabolic process] which results in decreased metabolism of the compound] which results in decreased chemical synthesis of benzanthracene-10,11-dihydrodiol, in Bone Marrow, Cells, Cultured (PMID 8620577)
- [[Carbon Monoxide results in decreased xenobiotic catabolic process] which results in decreased metabolism of the compound] which results in decreased chemical synthesis of benzanthracene-5,6-dihydrodiol, in Bone Marrow, Cells, Cultured (PMID 8620577)
- [[Carbon Monoxide results in decreased xenobiotic catabolic process] which results in decreased metabolism of the compound] which results in decreased chemical synthesis of benzanthracene-8,9-dihydrodiol, in Bone Marrow, Cells, Cultured (PMID 8620577)
- [Piperonyl Butoxide results in decreased xenobiotic catabolic process] which results in decreased metabolism of the compound, in Bone Marrow, Cells, Cultured (PMID 8620577)
- [[Piperonyl Butoxide results in decreased xenobiotic catabolic process] which results in decreased metabolism of the compound] which results in decreased chemical synthesis of benzanthracene-10,11-dihydrodiol, in Bone Marrow, Cells, Cultured (PMID 8620577)
- [[Piperonyl Butoxide results in decreased xenobiotic catabolic process] which results in decreased metabolism of the compound] which results in decreased chemical synthesis of benzanthracene-5,6-dihydrodiol, in Bone Marrow, Cells, Cultured (PMID 8620577)
- [[Piperonyl Butoxide results in decreased xenobiotic catabolic process] which results in decreased metabolism of the compound] which results in decreased chemical synthesis of benzanthracene-8,9-dihydrodiol, in Bone Marrow, Cells, Cultured (PMID 8620577)

Compound: benz(a)anthracene (MeSH C030935)
